TMB-8
Type: synthetic organic

Targets:
- 5-HT3A [Htr3a] (channel blocker; pIC50 5.1-5.3; mouse; PMID 10381768, 19420755)
- 5-HT3A [HTR3A] (channel blocker, non-selective; pIC50 4.9; human; PMID 10381768)